a (10S)-10-methyl-3-oxododecanoyl-[acp] (cpd48401) in ModelSEED biochemistry

formula C27H48N3O10PR2S, charge 0; SMILES *[NH2+][C@@H](COP(=O)([O-])OCC(C)(C)[C@@H](O)C(=O)NCCC(=O)NCCSC(=O)CC(=O)CCCCCC[C@@H](C)CC)C(*)=O

Synonyms: a (10S)-10-methyl-3-oxododecanoyl-[acyl-carrier-protein]

MetaCyc 10-Methyl-3-Oxododecanoyl-ACPs

Formed in:
- Malonyl-acyl-carrierprotein- + an (8S)-8-methyldecanoyl-[acyl-carrier protein] <=> CO2 + ACP + a (10S)-10-methyl-3-oxododecanoyl-[acp] (rxn57632)
- NADP + a (3R,10S)-3-hydroxy-10-methyldodecanoyl-[acp] <=> NADPH + H+ + a (10S)-10-methyl-3-oxododecanoyl-[acp] (rxn57912)